ZADH2: innate immunity interactions
Curated in InnateDB. Organism: Homo sapiens.

- APP physically associates with ZADH2 (physical association). protein array, PMID 21832049